Curated chemical-gene interactions, Comparative Toxicogenomics Database
Organism: organism not stated

Interactions in context:
- [the compound results in decreased abundance of Superoxides] inhibits the reaction [Glucose results in increased expression of SERPINE1 mRNA] (PMID 11050244)
- [the compound results in decreased abundance of Superoxides] inhibits the reaction [Glucose results in increased expression of TGFB1 mRNA] (PMID 11050244)
- the compound inhibits the reaction [[Hypoxanthine co-treated with XDH protein] results in increased reduction of Nitroblue Tetrazolium] (PMID 9630350)

Compound: manganese(III)-tetrakis(4-benzoic acid)porphyrin (MeSH C097284)
